COL26A1
Organism: Homo sapiens
Protein name: Collagen alpha-1(XXVI) chain

Receptors in cell-cell communication lists:
ITGA1+ITGB1: listed by CellPhoneDB (via LIANA), ICELLNET (via LIANA), LIANA consensus
ITGA10+ITGB1: listed by CellPhoneDB (via LIANA), ICELLNET (via LIANA), LIANA consensus
ITGA11+ITGB1: listed by CellPhoneDB (via LIANA), ICELLNET (via LIANA), LIANA consensus
ITGA2+ITGB1: listed by CellPhoneDB (via LIANA), ICELLNET (via LIANA), LIANA consensus
ITGB1+ITGA1: listed by CellPhoneDB v5, ICELLNET v2; Adhesion by Collagen/Integrin; adhesion-adhesion; ECM interaction: COL; PMID 15147720, 26857815, 16988024, 21421911
ITGB1+ITGA10: listed by CellPhoneDB v5, ICELLNET v2; Adhesion by Collagen/Integrin; adhesion-adhesion; ECM interaction: COL; PMID 15147720, 26857815, 16988024, 21421911
ITGB1+ITGA11: listed by CellPhoneDB v5, ICELLNET v2; Adhesion by Collagen/Integrin; adhesion-adhesion; ECM interaction: COL; PMID 15147720, 26857815, 16988024, 21421911
ITGB1+ITGA2: listed by CellPhoneDB v5, ICELLNET v2; Adhesion by Collagen/Integrin; adhesion-adhesion; ECM interaction: COL; PMID 15147720, 26857815, 16988024, 21421911
ITGA1 (Integrin alpha-1): listed by NicheNet v2
ITGA10 (Integrin alpha-10): listed by NicheNet v2
ITGA11 (Integrin alpha-11): listed by NicheNet v2
ITGA2 (Integrin alpha-2): listed by NicheNet v2
ITGB1 (Integrin beta-1): listed by NicheNet v2